Genetic predisposition similarities between NASH and ASH: Identification of new therapeutic targets
Genetic predisposition similarities between NASH and ASH: Identification of new therapeutic targets. Cristiana Bianco, et al. JHEP Rep. 2021 Jun;3(3):100284. PMC8122117, F4

MBOAT7 downregulation and LPI accumulation leads to steatohepatitis.MBOAT7 localises to the endoplasmic reticulum, where it catalyses the transfer of AA to LPI resulting in AA-PI, that is incorporated into cell membranes. In carriers of the rs641738 risk variant or during hyperinsulinemia, MBOAT7 is downregulated, resulting in a reduction of AA-PI and accumulation of LPI that is converted into TAG by the alternative synthesis pathway through the intermediate DAG, a process promoted by SREBP1c. Deficiency of AA-PI upregulates CDS, enhancing LPI synthesis. In HSCs, LPI binds to GPR55 triggering inflammatory and profibrotic gene expression and ECM deposition. AA, arachidonic acid; AA-PI, AA-containing PI; CDS, CDP-diacylglycerol-synthase; DAG, diacylglycerol; ECM, extracellular matrix; HSCs, hepatic stellate cells; LPI, lysophosphatidyl-inositol; MBOAT7, membrane bound O-acyltransferase domain containing 7; PI, phosphatidylinositol; SREBP-1c, sterol regulatory element-binding protein 1c; TAG, triacylglycerol.

Automatic matches of the figure's words to Homo sapiens gene names (unchecked): GPR55, MBOAT7, MTOR
Automatic matches of the figure's words to Mus musculus gene names (unchecked): Gpr55, Mboat7, Tag, Mtor
